EC 2.1.1.156: glycine/sarcosine N-methyltransferase (BRENDA)
Reaction: S-adenosyl-L-methionine + glycine = S-adenosyl-L-homocysteine + sarcosine
Class: Transferases > Transferring one-carbon groups > Methyltransferases
Synonyms: glycine sarcosine dimethylglycine methyltransferase, glycine sarcosine methyltransferase, glycine sarcosine N-methyltransferase, GSDMT, Gsm, GsmA, GSMT, GSMT2, MXAN 7068
BRENDA pathways: glycine betaine biosynthesis
KEGG pathways: Glycine, serine and threonine metabolism
MetaCyc pathways: glycine betaine biosynthesis IV (from glycine); glycine betaine biosynthesis V (from glycine)

Nyyssola, A.; Reinikainen, T.; Leisola, M. Characterization of glycine sarcosine N-methyltransferase and sarcosine dimethylglycine N-methyltransferase (2001), Appl. Environ. Microbiol., 67, 2044-2050.
Organisms: Halorhodospira halochloris
Protein: i.e. Halorhodospira halochloris
Natural substrates and products: the enzyme catalyzes the first 2 steps of glycine betaine synthesis from glycine in a 3-step process, betaine is required for balancing osmotic pressure under high salt living conditions; S-adenosyl-L-methionine + glycine -> S-adenosyl-L-homocysteine + sarcosine (product: i.e. 2-methylglycine); S-adenosyl-L-methionine + sarcosine -> S-adenosyl-L-homocysteine + N,N-dimethylglycine
Substrates and products: the enzyme shows strict specificity for glycine and sarcosine as substrates, no activity with ethanolamine, monomethylethanolamine, nor several L-amino acid, overview; S-adenosyl-L-methionine + glycine -> S-adenosyl-L-homocysteine + sarcosine (the recombinant enzyme from Escherichia coli is 3.3fold less active than the wild-type enzyme; product: i.e. 2-methylglycine); S-adenosyl-L-methionine + sarcosine -> S-adenosyl-L-homocysteine + N,N-dimethylglycine (the recombinant enzyme from Escherichia coli is 2.5fold less active than the wild-type enzyme)
Metals and ions: no requirement for Ca2+, Mg2+, EDTA, Mn2+, Co2+, or Zn2+
Activators (+): betaine (recombinant enzyme: 20% activation at 0.5 M with sarcosine, no activation with glycine)
Inhibitors (-): 4-chloromercuribenzoate (recombinant enzyme: over 95% inhibition at 1.33 mM, completely reversible by 5.3 mM DTT); betaine (recombinant enzyme: poor inhibition, 60% inhibition at 2 M with glycine, and 70% inhibition at 2 M with sarcosine, synergistic with salts KCl and NaCl, overview); KCl/NaCl (recombinant enzyme: synergistic with betaine, 80% inhibition at 0.33 M KCl and 0.66M NaCl with glycine, and 66% inhibition at 0.33 M KCl and 0.66 M NaCl with sarcosine, overview); N,N-dimethylglycine (recombinant enzyme: poor competitive product inhibition, 50% inhibition at 38 mM with glycine, and at 49 mM with sarcosine); S-adenosyl-L-homocysteine (recombinant enzyme: competitive product inhibition, 50% inhibition at 0.5 mM with glycine, and at 0.4 mM with sarcosine)
KM: 0.28 mM for S-adenosyl-L-methionine (recombinant enzyme, pH 7.4, 37°C, with sarcosine); 0.42 mM for S-adenosyl-L-methionine (recombinant enzyme, pH 7.4, 37°C, with glycine); 2.3 mM for sarcosine (recombinant enzyme, pH 7.4, 37°C, with S-adenosyl-L-methionine); 18 mM for glycine (recombinant enzyme, pH 7.4, 37°C, with S-adenosyl-L-methionine)
Specific activity: 0.075 µmol/min/mg (purified recombinant enzyme, substrate sarcosine); 0.16 µmol/min/mg (purified recombinant enzyme, substrate glycine)
Subunits: monomer (1 * 42000, recombinant enzyme, SDS-PAGE, 1 * 31000, about, amino acid sequence calculation)
Molecular weight: 31000 Da (1 * 42000, recombinant enzyme, SDS-PAGE, 1 * 31000, about, amino acid sequence calculation); 40000 Da (gel filtration); 42000 Da (1 * 42000, recombinant enzyme, SDS-PAGE, 1 * 31000, about, amino acid sequence calculation)
pH optimum: 7.4 (recombinant enzyme, with substrate glycine); 7.9 (recombinant enzyme, with substrate sarcosine)
Temperature optimum: 37 °C (assay at)
Cloning: functional overexpression in Escherichia coli strain XL-1 Blue conferring betaine accumulation and increased salt tolerance when coexpressed with the sarcosine dimethylglycine methyltransferase, EC 2.1.1.157
Purification: recombinant enzyme from Escherichia coli by ammonium sulfate fractionation, hydrophobic and anion exchange chromatography, and ultrafiltration to homogeneity
Application: agriculture (enzyme can be used in betaine production for improvement of stress tolerance of commercially important microbes in agriculture and industry, and for nutritial improvement of transgenic crop plants, that do not produce betaine naturally); biotechnology (enzyme can be used in betaine production for improvement of stress tolerance of commercially important microbes in agriculture and industry, and for nutritial improvement of transgenic crop plants, that do not produce betaine naturally); nutrition (enzyme can be used in betaine production for improvement of stress tolerance of commercially important microbes in agriculture and industry, and for nutritial improvement of transgenic crop plants, that do not produce betaine naturally)
Names used: glycine sarcosine N-methyltransferase; GSMT

Nyyssola, A.; Kerovuo, J.; Kaukinen, P.; von Weymarn, N.; Reinikainen, T. Extreme halophiles synthesize betaine from glycine by methylation (2000), J. Biol. Chem., 275, 22196-22201.
Organisms: Actinopolyspora halophila, Halorhodospira halochloris
Protein: Q9KJ20 [Actinopolyspora halophila]; Q9KJ22 (Q9KJ22: i.e. Halorhodospira halochloris, ATCC 35916) [Halorhodospira halochloris]
Natural substrates and products: the enzyme catalyzes the first 2 steps of betaine synthesis from glycine in a 3-step process [Halorhodospira halochloris, Actinopolyspora halophila]; S-adenosyl-L-methionine + glycine -> S-adenosyl-L-homocysteine + sarcosine [Halorhodospira halochloris, Actinopolyspora halophila]; S-adenosyl-L-methionine + sarcosine -> S-adenosyl-L-homocysteine + N,N-dimethylglycine [Halorhodospira halochloris, Actinopolyspora halophila]
Substrates and products: 2 S-adenosyl-L-methionine + glycine -> 2 S-adenosyl-L-homocysteine + N,N-dimethylglycine (overall reaction) [Halorhodospira halochloris]; the enzyme has overlapping activities with the enzyme catalyzing the following reaction steps [Halorhodospira halochloris, Actinopolyspora halophila]; S-adenosyl-L-methionine + glycine -> S-adenosyl-L-homocysteine + sarcosine (product: i.e. 2-methylglycine) [Halorhodospira halochloris]; S-adenosyl-L-methionine + sarcosine -> S-adenosyl-L-homocysteine + N,N-dimethylglycine (i.e. 2-methylglycine) [Actinopolyspora halophila]
Specific activity: 0.023 µmol/min/mg (activity with glycine and S-adenosyl-L-methionine in crude cell extracts) [Actinopolyspora halophila]; 0.058 µmol/min/mg (activity with glycine and S-adenosyl-L-methionine in crude cell extracts) [Halorhodospira halochloris]; 0.19 µmol/min/mg (activity with sarcosine and S-adenosyl-L-methionine, purified enzyme) [Halorhodospira halochloris]; 0.23 µmol/min/mg (activity with sarcosine and S-adenosyl-L-methionine in crude cell extracts) [Halorhodospira halochloris]; 0.34 µmol/min/mg (activity with sarcosine and S-adenosyl-L-methionine in crude cell extracts) [Actinopolyspora halophila]; 0.52 µmol/min/mg (activity with glycine and S-adenosyl-L-methionine, purified enzyme) [Halorhodospira halochloris]
Subunits: monomer (1 * 38000, SDS-PAGE) [Halorhodospira halochloris]
Molecular weight: 38000 Da (gel filtration) [Halorhodospira halochloris]
pH optimum: 7.5 (assay at) [Halorhodospira halochloris, Actinopolyspora halophila]
Temperature optimum: 37 °C (assay at) [Halorhodospira halochloris, Actinopolyspora halophila]
Stability: enzyme is instable during purification, activity is lost within 30 min [Actinopolyspora halophila]
Cloning: DNA and amino acid sequence determination, functional coexpression in Escherichia coli with sarcosine dimethylglycine methyltransferase, EC 2.1.1.157, conferring betaine accumulation and increased salt tolerance to the Escherichia coli cells [Halorhodospira halochloris]; DNA and amino acid sequence determination, the single gene encodes the glycine sarcosine methyltransferase as well as the sarcosine dimethylglycine methyltransferase, EC 2.1.1.157, the latter being probably a proteolytic processing product of the first, poor expression in Escherichia coli of the full length and the truncated enzyme [Actinopolyspora halophila]
Purification: by hydrophobic interaction chromatography, ammonium sulfate fractionation, gel filtration, ion exchange chromatography and ultrafiltration [Halorhodospira halochloris]
Names used: glycine sarcosine methyltransferase [Halorhodospira halochloris, Actinopolyspora halophila]; GSMT [Halorhodospira halochloris, Actinopolyspora halophila]

Waditee, R.; Tanaka, Y.; Aoki, K.; Hibino, T.; Jikuya, H.; Takano, J.; Takabe, T. Isolation and functional characterization of N-methyltransferases that catalyze betaine synthesis from glycine in a halotolerant photosynthetic organism Aphanothece halophytica (2003), J. Biol. Chem., 278, 4932-4942.
Organisms: Aphanothece halophytica
Protein: Q83WC4 (Q83WC4: inducible enzyme)
Natural substrates and products: the enzyme is involved in the alternate biosynthesis of betaine, which is an important osmoprotectant and is synthesized in response to abiotic stress; S-adenosyl-L-methionine + glycine -> S-adenosyl-L-homocysteine + sarcosine; S-adenosyl-L-methionine + glycine -> S-adenosyl-L-homocysteine + N-methylglycine (synthesis of the compatible solute betaine de novo through the methylation of glycine, sarcosine and dimethylglycine with the methyl group from S-adenosylmethionine); S-adenosyl-L-methionine + N-methylglycine -> S-adenosyl-L-homocysteine + N,N-dimethylglycine (synthesis of the compatible solute betaine de novo through the methylation of glycine, sarcosine and dimethylglycine with the methyl group from S-adenosylmethionine); S-adenosyl-L-methionine + sarcosine -> S-adenosyl-L-homocysteine + N,N-dimethylglycine
Substrates and products: enzyme shows strict substrate specificity; S-adenosyl-L-methionine + glycine -> S-adenosyl-L-homocysteine + sarcosine (product: i.e. 2-methylglycine); S-adenosyl-L-methionine + glycine -> S-adenosyl-L-homocysteine + N-methylglycine; S-adenosyl-L-methionine + N-methylglycine -> S-adenosyl-L-homocysteine + N,N-dimethylglycine
Activators (+): abiotic stess-inducible enzyme, e.g. high salt content
Inhibitors (-): acetate (80% inhibition at 250 mM, with glycine); dimethylglycine (versus glycine, 65% inhibition at 250 mM); ethanolamine (45% inhibition at 250 mM, with glycine); KCl; monomethyl ethanolamine (35% inhibition at 250 mM, with glycine); inhibition rates with sarcosine, overview, no feedback inhibition by betaine up to 2 M, no inhibition with glycine by serine, methionine, asparagine, glutamate, cysteine, and alanine; no inhibition with betaine; N,N-dimethylglycine; NaCl; phenylalanine (10% inhibition at 250 mM, with glycine); proline (30% inhibition at 250 mM, with glycine); S-adenosyl-L-homocysteine (product inhibition); sarcosine (competitive inhibition, versus glycine, 70% inhibition at 250 mM)
KM: 0.6 mM for S-adenosyl-L-methionine (pH 8.8, 37°C, recombinant wild-type enzyme, with sarcosine); 0.6 mM for S-adenosyl-L-methionine (with N-methylglycine as methyl group acceptor, pH 8.8, 37°C); 0.7 mM for S-adenosyl-L-methionine (pH 8.8, 37°C, recombinant wild-type enzyme, with glycine); 0.7 mM for S-adenosyl-L-methionine (with glycine as methyl group acceptor, pH 8.8, 37°C); 0.8 mM for N-methylglycine (pH 8.8, 37°C); 0.8 mM for sarcosine (pH 8.8, 37°C, recombinant wild-type enzyme); 1 mM for glycine (pH 8.8, 37°C, recombinant mutant R169K); 1.1 mM for sarcosine (pH 8.8, 37°C, recombinant mutant R169K); 1.5 mM for glycine (pH 8.8, 37°C); 1.5 mM for glycine (pH 8.8, 37°C, recombinant wild-type enzyme); 50 mM for S-adenosyl-L-methionine (pH 8.8, 37°C, recombinant mutant R169K, with sarcosine); 75 mM for S-adenosyl-L-methionine (pH 8.8, 37°C, recombinant mutant R169K, with glycine)
Variants: R169E (inactive); R169E (site-directed mutagenesis, completely inactive mutant); R169K (site-directed mutagenesis, reduced activity and highly increased Km for ATP with both glycine and sarcosine compared to the wild-type enzyme); R169K (drastic increase of Km of the methyl-acceptor substrates, 2-fold increase in Km for S-adenosyl-L-methionine)
Subunits: monomer (1 * 33000, recombinant enzyme, SDS-PAGE); monomer (1 * 33000, SDS-PAGE, 1 * 32000, gel filtration); enzyme aggregated to tetramers is inactive
Molecular weight: 31210 Da (calculated from the deduced amino acid sequence); 32000 Da (gel filtration); 32000 Da (recombinant enzyme, gel filtration); 33000 Da (1 * 33000, recombinant enzyme, SDS-PAGE); 33000 Da (1 * 33000, SDS-PAGE, 1 * 32000, gel filtration)
pH optimum: 8.8 (assay at); 9 (glycine or N-methylglycine)
pH range: 8-11 (glycine or N-methylglycine, very low activity below pH 8)
Temperature optimum: 37 °C (assay at)
Cloning: expressed in Escherichia coli BL21(DE3); orf1, DNA and amino acid sequence determination and analysis, phylogenetic analysis, overexpression of wild-type and mutant enzymes in Escherichia coli, functional coexpression of the soluble enzyme with the sarcosine dimethylglycine methyltransferase, EC 2.1.1.157, increases the intracellular betaine level and the growth rate of Escherichia coli strain BL21(DE3)
Purification: recombinant enzyme from Escherichia coli by ammonium sulfate fractionation and ion exchange chromatography to homogeneity
Names used: GSMT

Lu, W.D.; Chi, Z.M.; Su, C.D. Identification of glycine betaine as compatible solute in Synechococcus sp. WH8102 and characterization of its N-methyltransferase genes involved in betaine synthesis (2006), Arch. Microbiol., 186, 495-506.
Organisms: Parasynechococcus marenigrum WH 8102
Protein: bsmA (Q7U4Z8)
Natural substrates and products: S-adenosyl-L-methionine + glycine -> S-adenosyl-L-homocysteine + N-methylglycine (synthesis of the compatible solute betaine de novo through the methylation of glycine, sarcosine and dimethylglycine with the methyl group from S-adenosylmethionine); S-adenosyl-L-methionine + N-methylglycine -> S-adenosyl-L-homocysteine + N,N-dimethylglycine (synthesis of the compatible solute betaine de novo through the methylation of glycine, sarcosine and dimethylglycine with the methyl group from S-adenosylmethionine)
Substrates and products: several other amino acids tested as substrates and non of them serves as methyl group acceptor; S-adenosyl-L-methionine + glycine -> S-adenosyl-L-homocysteine + N-methylglycine; S-adenosyl-L-methionine + N-methylglycine -> S-adenosyl-L-homocysteine + N,N-dimethylglycine
KM: 0.3 mM for S-adenosyl-L-methionine (with glycine as methyl group acceptor, pH 8.2, 37°C); 0.44 mM for S-adenosyl-L-methionine (with N-methylglycine as methyl group acceptor, pH 8.2, 37°C); 2.94 mM for N-methylglycine (pH 8.2, 37°C); 5.22 mM for glycine (pH 8.2, 37°C)
Subunits: monomer (1 * 38000, SDS-PAGE, 1 * 35000, calculated from the deduced amino acid sequence, 1 * 35500, gel fltration)
Molecular weight: 35000 Da (1 * 38000, SDS-PAGE, 1 * 35000, calculated from the deduced amino acid sequence, 1 * 35500, gel fltration); 35500 Da (gel filtration); 38000 Da (1 * 38000, SDS-PAGE, 1 * 35000, calculated from the deduced amino acid sequence, 1 * 35500, gel fltration)
pH optimum: 8 (with N-methylglycine as substrate); 8.2 (with glycine as substrate)
pH range: 7-10
Cloning: expressed as soluble His-tag fusion protein in Escherichia coli BL21(DE3)pLysS
Purification: recombinant protein using His-tag
Names used: glycine sarcosine N-methyltransferase

Kimura, Y.; Kawasaki, S.; Yoshimoto, H.; Takegawa, K. Glycine betaine biosynthesized from glycine provides an osmolyte for cell growth and spore germination during osmotic stress in Myxococcus xanthus (2010), J. Bacteriol., 192, 1467-1470.
Organisms: Myxococcus xanthus
Protein: gene gsmA encodes a Gsm homologue protein
Natural substrates and products: S-adenosyl-L-methionine + glycine -> S-adenosyl-L-homocysteine + sarcosine; S-adenosyl-L-methionine + sarcosine -> S-adenosyl-L-homocysteine + N,N-dimethylglycine
Cofactors: S-adenosyl-L-methionine
Function: malfunction (disruption of the gsmA gene, encoding Gsm homologue protein, generates a mutant that exhibits a longer lag period of growth and delayed spore germination under osmostress, it shows normal growth in CYE medium at 30°C, phenotype, overview); metabolism (glycine sarcosine methyltransferase and sarcosine dimethylglycine methyltransferase, EC 2.1.1.157, catalyze glycine betaine synthesis from glycine)
Variants: construction of a chromosomal gsmA gene disruption knockout mutant, phenotype, overview
Subunits: x * 29500, about, sequence calculation
Molecular weight: 29500 Da (x * 29500, about, sequence calculation)
Cloning: gene gsmA, DNA and amino acid sequence determination and analysis, sequence comparison
Names used: glycine sarcosine methyltransferase; Gsm; GsmA; MXAN 7068

Lai, S.J.; Lai, M.C. Characterization and regulation of the osmolyte betaine synthesizing enzymes GSMT and SDMT from halophilic methanogen Methanohalophilus portucalensis (2011), PLoS ONE, 6, e25090.
Organisms: Methanohalophilus portucalensis, Methanohalophilus portucalensis FDF1
Protein: gsmt (F6KV61) (GSMT; the enzyme is encoded in the gene cluster of Mpgsmt-sdmt, gene Mpgsmt) [Methanohalophilus portucalensis, Methanohalophilus portucalensis FDF1]
Natural substrates and products: the broad substrate methyltransferase, glycine sarcosine dimethylglycine methyltransferase, GSDMT, purified from the halophilic methanoarchaeon Methanohalophilus portucalensis strain FDF1, has been shown to possess glycine N-methyltransferase (GMT), sarcosine N-methyltransferase (SMT) and dimethylglycine N-methyltransferase (DMT) activities. GSMT possesses glycine N-methyltransferase (GMT) and sarcosine N-methyltransferase (SMT) activities [Methanohalophilus portucalensis, Methanohalophilus portucalensis FDF1]; S-adenosyl-L-methionine + glycine -> S-adenosyl-L-homocysteine + sarcosine [Methanohalophilus portucalensis, Methanohalophilus portucalensis FDF1]; S-adenosyl-L-methionine + sarcosine -> S-adenosyl-L-homocysteine + N,N-dimethylglycine [Methanohalophilus portucalensis, Methanohalophilus portucalensis FDF1]
Substrates and products: the enzyme from Methanohalophilus portucalensis possesses glycine N-methyltransferase (GMT) and sarcosine N-methyltransferase (SMT) activities [Methanohalophilus portucalensis, Methanohalophilus portucalensis FDF1]
Cofactors: S-adenosyl-L-methionine (binding motifs and substrate binding sites from gsmt, overview) [Methanohalophilus portucalensis]
Metals and ions: K+ (dramatic activating effects of sodium and potassium ions on the in vitro methyltransferase activities of MpGSMT) [Methanohalophilus portucalensis]; level of potassium and sodium ions may modulate the substrate binding activity of MpGSMT through the conformational change [Methanohalophilus portucalensis]; Na+ (dramatic activating effects of sodium and potassium ions on the in vitro methyltransferase activities of MpGSMT) [Methanohalophilus portucalensis]
Inhibitors (-): betaine (feedback inhibition) [Methanohalophilus portucalensis]; S-adenosyl-L-homocysteine (product inhibition) [Methanohalophilus portucalensis]
IC50: 0.05 mM for S-adenosyl-L-homocysteine (pH 7.3, 37°C, recombinant enzyme, with glycine) [Methanohalophilus portucalensis]; 0.07 mM for S-adenosyl-L-homocysteine (pH 7.3, 37°C, recombinant enzyme, with sarcosine) [Methanohalophilus portucalensis]
KM: 1.78 mM for S-adenosyl-L-methionine (pH 7.3, 37°C, recombinant enzyme, with sarcosine) [Methanohalophilus portucalensis]; 8.26 mM for S-adenosyl-L-methionine (pH 7.3, 37°C, recombinant enzyme, with glycine) [Methanohalophilus portucalensis]; 2320 mM for glycine (pH 7.3, 37°C, recombinant enzyme) [Methanohalophilus portucalensis]; 3020 mM for sarcosine (pH 7.3, 37°C, recombinant enzyme) [Methanohalophilus portucalensis]
Function: conserved glycine- and sarcosine-binding residue Arg167, binding site structures, overview. The level of potassium and sodium ions may modulate the substrate binding activity of MpGSMT through the conformational change [Methanohalophilus portucalensis]; physiological function (GSMT from a halophilic methanoarchaeon regulates betaine biosynthesis pathway by a distinct mechanism. GSMT catalyzes the first enzymatic step in synthesis of the osmolyte betaine in halophilic archaea, GSMT may also play a major role in coupling the salt-in and compatible solute (osmolyte) osmoadaptative strategies in halophilic methanogens for adapting to high salt environments) [Methanohalophilus portucalensis]
Expression: down-regulated (betaine downregulates GSMT expression enhanced with increasing temperature, transcription unit and transcription level of Mpgsmt-sdmt is reduced under temperature stresses up to 37°C, but recovers at 45°C to the level at 20°C) [Methanohalophilus portucalensis]
Subunits: dimer (2 * 29040, sequence calculation, 2 * 35000, SDS-PAGE, quaternary structure analysis of MpGSMT by analytical ultracentrifugation) [Methanohalophilus portucalensis]
Molecular weight: 29040 Da (2 * 29040, sequence calculation, 2 * 35000, SDS-PAGE, quaternary structure analysis of MpGSMT by analytical ultracentrifugation) [Methanohalophilus portucalensis]; 35000 Da (2 * 29040, sequence calculation, 2 * 35000, SDS-PAGE, quaternary structure analysis of MpGSMT by analytical ultracentrifugation) [Methanohalophilus portucalensis]
pH optimum: 7.3 (assay at) [Methanohalophilus portucalensis]
Temperature optimum: 37 °C (assay at) [Methanohalophilus portucalensis]
pI: 4.5-7 (sequence calculation) [Methanohalophilus portucalensis]
Cloning: gene Mpgsmt, DNA and amino acid sequence determination and analysis and sequence comparisons, phylogenetic analysis of GSMT, expression of complete gene cluster of Mpgsmt-sdmt in Escherichia coli strain BL21(DE3) and in strain MKH13 deficient in betaine transport, the recombinant enzyme is functional to synthesize and accumulate betaine and confers elevated survival ability in betaine transport deficient mutant strain MKH13 under high salt stress. The recombinantly expressed enzyme shows 10000fold lower catalytic efficiency compared with the enzyme isolated from the original cells [Methanohalophilus portucalensis]
Purification: recombinant MpGSMT from Escherichia coli strain BL21(DE3) by nickel affinity chromatography [Methanohalophilus portucalensis]
Names used: glycine sarcosine dimethylglycine methyltransferase [Methanohalophilus portucalensis]; glycine sarcosine methyltransferase [Methanohalophilus portucalensis]; GSDMT [Methanohalophilus portucalensis]; GSMT [Methanohalophilus portucalensis]

Niu, X.; Xiong, F.; Liu, J.; Sui, Y.; Zeng, Z.; Lu, B.; Liu, Y. Co-expression of ApGSMT and ApDMT promotes biosynthesis of glycine betaine in rice (Oryza sativa L.) and enhances salt and cold tolerance (2014), Environ. Exp. Bot., 104, 16-25.
Organisms: Aphanothece halophytica
Protein: Q83WC4
Natural substrates and products: S-adenosyl-L-methionine + glycine -> S-adenosyl-L-homocysteine + sarcosine; S-adenosyl-L-methionine + sarcosine -> S-adenosyl-L-homocysteine + N,N-dimethylglycine
Function: physiological function (recombinant enzyme expression results in a significant increase of glycine betaine biosynthesis and enhanced tolerance to salt and cold stresses in transgenic rice plants)
Cloning: expressed in Oryza sativa cultivar Nipponbare
Names used: glycine sarcosine methyltransferase; GSMT

He, C.; He, Y.; Liu, Q.; Liu, T.; Liu, C.; Wang, L.; Zhang, J. Co-expression of genes ApGSMT2 and ApDMT2 for glycinebetaine synthesis in maize enhances the drought tolerance of plants (2013), Mol. Breed., 31, 559-573.
Organisms: Aphanothece halophytica
Natural substrates and products: S-adenosyl-L-methionine + glycine -> S-adenosyl-L-homocysteine + sarcosine; S-adenosyl-L-methionine + sarcosine -> S-adenosyl-L-homocysteine + N,N-dimethylglycine
Function: physiological function (recombinant enzyme expression in maize plays an important role in its tolerance to drought stress)
Expression: up-regulated (the enzyme shows increased expression levels under drought conditions)
Cloning: expressed in Zea mays
Names used: glycine sarcosine methyltransferase; GSMT2

Lai, S.J.; Lai, M.C.; Lee, R.J.; Chen, Y.H.; Yen, H.E. Transgenic Arabidopsis expressing osmolyte glycine betaine synthesizing enzymes from halophilic methanogen promote tolerance to drought and salt stress (2014), Plant Mol. Biol., 85, 429-441.
Organisms: Methanohalophilus portucalensis, Methanohalophilus portucalensis FDF-1
Protein: gsmt (F6KV61) [Methanohalophilus portucalensis, Methanohalophilus portucalensis FDF-1]
Natural substrates and products: S-adenosyl-L-methionine + glycine -> S-adenosyl-L-homocysteine + sarcosine [Methanohalophilus portucalensis, Methanohalophilus portucalensis FDF-1]; S-adenosyl-L-methionine + sarcosine -> S-adenosyl-L-homocysteine + N,N-dimethylglycine [Methanohalophilus portucalensis, Methanohalophilus portucalensis FDF-1]
Function: physiological function (the recombinant enzyme can enhance tolerance to drought and salt stress in Arabidopsis thaliana) [Methanohalophilus portucalensis]
Cloning: expressed in Arabidopsis thaliana [Methanohalophilus portucalensis]
Names used: glycine sarcosine N-methyltransferase [Methanohalophilus portucalensis]; GSMT [Methanohalophilus portucalensis]

Lai, S.J.; Deng, Y.C.; Lai, M.C. Comparison of enzymatic traits between native and recombinant Glycine Sarcosine N-Methyltransferase from Methanohalophilus portucalensis FDF1T (2016), PLoS ONE, 11, e0168666 .
Organisms: Methanohalophilus portucalensis, Methanohalophilus portucalensis FDF-1
Protein: gsmt (F6KV61) [Methanohalophilus portucalensis, Methanohalophilus portucalensis FDF-1]
Substrates and products: 2 S-adenosyl-L-methionine + glycine -> 2 S-adenosyl-L-homocysteine + N,N-dimethylglycine [Methanohalophilus portucalensis, Methanohalophilus portucalensis FDF-1]
Metals and ions: KCl (increasing KCl concentration from 0.5 M to 1.5 M increases kcat/KM value almost 6fold) [Methanohalophilus portucalensis]
Inhibitors (-): betaine (feedback inhibition) [Methanohalophilus portucalensis]; S-adenosyl-L-homocysteine (competitive) [Methanohalophilus portucalensis]
Specific activity: 164 µmol/min/mg (pH 7.3, 37°C) [Methanohalophilus portucalensis]
Molecular weight: 34000 Da (and 56000, gel filtration) [Methanohalophilus portucalensis]; 56000 Da (and 34000, gel filtration) [Methanohalophilus portucalensis]
Purification: both native and recombinant protein [Methanohalophilus portucalensis]

Wu, W.L.; Lai, S.J.; Yang, J.T.; Chern, J.; Liang, S.Y.; Chou, C.C.; Kuo, C.H.; Lai, M.C.; Wu, S.H. Phosphoproteomic analysis of Methanohalophilus portucalensis FDF1(T) identified the role of protein phosphorylation in methanogenesis and osmoregulation (2016), Sci. Rep., 6, 29013 .
Organisms: Methanohalophilus portucalensis, Methanohalophilus portucalensis FDF-1
Protein: gsmt (F6KV61) [Methanohalophilus portucalensis, Methanohalophilus portucalensis FDF-1]
Variants: T68A (phosphorylation-defective mutant, mutation resultes in increased salt tolerance) [Methanohalophilus portucalensis]; T68A/T70A (phosphorylation-defective mutant, almost complete loss of methylation activity) [Methanohalophilus portucalensis]; T68D (phospho-mimetic mutant, defective in both enzymatic activity and salinity tolerance) [Methanohalophilus portucalensis]; T68D/T70D (phospho-mimetic mutant, defective in enzymatic activity) [Methanohalophilus portucalensis]; T70A (phosphorylation-defective mutant, almost complete loss of methylation activity) [Methanohalophilus portucalensis]; T70D (phospho-mimetic mutant, defective in enzymatic activity) [Methanohalophilus portucalensis]